# (Gal)2 (GalNAc)2 (Glc)1 (Cer)1
KEGG glycan G02977

Properties
  Mass: 892.8 (Cer)
  Composition: (Gal)2 (GalNAc)2 (Glc)1 (Cer)1

Pathways
  Glycosphingolipid biosynthesis - globo and isoglobo series (map00603)
  Metabolic pathways (map01100)

Classification
  Lipids > SP  Sphingolipids > SP05 Neutral glycosphingolipids > SP0506 Galalpha1-3Galbeta1-4Glc- (Isoglobo series)

Comment
  Same as: C13926

Cross-references
  CCSD
  GlyTouCan: G51197ZR
  LIPIDMAPS: LMSP0506AD00
  JCGGDB: JCGG-STR024610
